CASP3 (caspase 3, apoptosis-related cysteine peptidase)
Signalling relations curated in SPIKE. Organism: Homo sapiens.

Member of: Caspases, effector (family)
Upstream: BCL2 inhibits (-) CASP3. Generated from PID catalysis pid_i_200475_inhibitor_1 and reaction (pid_i_200475) [Armstrong 1996, PMID 8663439]
Upstream: IAP-fam inhibits (-) CASP3 by physical interaction [Deveraux QL 1999, PMID 9990849]
Upstream: VDR activates (+) CASP3 [Zou 2008, PMID 18259074]
Upstream: E2F1 activates (+) CASP3 by transcription regulation. Generated from Curie catalysis cre914 and reaction () [Yang 2008, PMID 18660752] [Calzone 2008, PMID 18319725]
Upstream: BIRC6 inhibits (-) CASP3 by physical interaction [Bartke 2004, PMID 15200957]
Upstream: CASP10 activates (+) CASP3 by proteolytic processing [Wang 2001, PMID 11717445] [Stennicke 1998, PMID 9765224]
Upstream: GZMB activates (+) CASP3 by proteolytic processing [Ch?vez-Gal?n 2009, PMID 19254476]
Upstream: HSPB2 inhibits (-) CASP3 by physical interaction [Lanneau 2008, PMID 18266962]
Upstream: BIRC5 inhibits (-) CASP3 by physical interaction [Tamm 1998, PMID 9850056]
Upstream: XIAP inhibits (-) CASP3 by ubiquitination [Silke 2002, PMID 11927604] [Suzuki 2001, PMID 11447297] [Takahashi 1998, PMID 9525868] [Deveraux 1997, PMID 9230442]
Upstream: BIRC3 inhibits (-) CASP3 by physical interaction [Salvesen GS 2002, PMID 12042762] [Roy 1997, PMID 9384571] [Deveraux QL 1999, PMID 9990849]
Upstream: BIRC2 inhibits (-) CASP3 by physical interaction [Deveraux QL 1999, PMID 9990849] [Salvesen GS 2002, PMID 12042762] [Roy 1997, PMID 9384571]
Upstream: CASP9 activates (+) CASP3 by proteolytic processing [Li 1997, PMID 9390557]
Upstream: CASP8 activates (+) CASP3 by proteolytic processing [Rank 2001, PMID 11437602] [Stennicke 1998, PMID 9765224]
Downstream: CASP3 inhibits (-) EIF3J by proteolytic processing [Bushell 2000, PMID 10672017]
Downstream: CASP3 inhibits (-) ITGB4 by proteolytic processing [Werner 2007, PMID 17178732]
Downstream: CASP3 activates (+) ACIN1 by proteolytic processing [Sahara 1999, PMID 10490026]
Downstream: CASP3 activates (+) PARP1. Generated from PID catalysis pid_i_200494_activator_1 and reaction (pid_i_200494)
Downstream: CASP3 activates (+) PRKDC by protein degradation. Generated from PID catalysis pid_i_200489_activator_1 and reaction (pid_i_200489) [Song 2003, PMID 12867423] [Teraoka 1996, PMID 8804412]
Downstream: CASP3 activates (+) PAK2. Generated from PID catalysis pid_i_200478_activator_1 and reaction (pid_i_200478) [Tang 1998, PMID 9712143] [Arora 2000, PMID 11070003]
Downstream: CASP3 activates (+) GSN by proteolytic processing. ]generates an N-terminal fragment that cleaves actin in a Ca2+ independent manner, super-active. [Kothakota 1997, PMID 9323209] [Geng 1998, PMID 9930654]
Downstream: CASP3 activates (+) SPTAN1. Generated from PID catalysis pid_i_200493_activator_1 and reaction (pid_i_200493) [Cryns 1996, PMID 8940132] [J?nicke 1998, PMID 9624143]
Downstream: CASP3 activates (+) ARHGDIB. Generated from PID catalysis pid_i_200497_activator_1 and reaction (pid_i_200497) [Na 1996, PMID 8626669]
Downstream: CASP3 activates (+) RFC1. Generated from PID catalysis pid_i_200498_activator_1 and reaction (pid_i_200498) [Rhaume 1997, PMID 9351817]
Downstream: CASP3 inhibits (-) EIF4EBP1 by proteolytic processing [Bushell 2000, PMID 10672017]
Downstream: CASP3 inhibits (-) SPTAN1 by proteolytic processing [J?nicke 1998, PMID 9624143] [Martin 1996, PMID 8910516]
Downstream: CASP3 inhibits (-) EIF4G1 by proteolytic processing [Henis-Korenblit 2000, PMID 10611228] [Marissen 1998, PMID 9819442]
Downstream: CASP3 inhibits (-) BCAR1 by proteolytic processing [Lesay 2001, PMID 11447317] [Shim 2001, PMID 11511102]
Downstream: CASP3 activates (+) EIF4G2 by proteolytic processing [Henis-Korenblit 2000, PMID 10611228]
Downstream: CASP3 inhibits (-) EIF4G3 by proteolytic processing [Henis-Korenblit 2000, PMID 10611228] [Bushell 2000, PMID 10672017]
Downstream: CASP3 inhibits (-) BCL2 by proteolytic processing. converts it to pro-apoptotic molecule [Cheng 1997, PMID 9395403]
Downstream: CASP3 inhibits (-) BIRC2 by proteolytic processing [Clem 2001, PMID 11106668]
Downstream: CASP3 activates (+) CASP2 by proteolytic processing [Slee 1999, PMID 9922454] [Li 1997, PMID 9261102]
Downstream: CASP3 inhibits (-) NUMA1 by proteolytic processing [Hirata 1998, PMID 9463409] [Lin 2007, PMID 17401638]
Downstream: CASP3 inhibits (-) VIM by proteolytic processing [Byun 2001, PMID 11423904]
Downstream: CASP3 activates (+) CASP8 by proteolytic processing. feedback activation loop [Slee 1999, PMID 9922454]
Downstream: CASP3 activates (+) CASP10 by proteolytic processing. feedback activation loop [Slee 1999, PMID 9922454]
Downstream: CASP3 inhibits (-) PXN by proteolytic processing [Chay 2002, PMID 11825902] [Shim 2001, PMID 11511102] [Lesay 2001, PMID 11447317]
Downstream: CASP3 inhibits (-) PTK2 by proteolytic processing [Levkau 1998, PMID 9463408] [van de Water 1999, PMID 10224094]
Downstream: CASP3 inhibits (-) EIF2S2 by proteolytic processing [Bushell 2000, PMID 10672017]
Downstream: CASP3 inhibits (-) EIF4G2 by proteolytic processing [Bushell 2000, PMID 10672017] [Henis-Korenblit 2000, PMID 10611228]
Downstream: CASP3 inhibits (-) EIF2S3 by proteolytic processing [Bushell 2000, PMID 10672017]
Downstream: CASP3 activates (+) ATG4D by proteolytic processing. uncleaved Atg4D shows no activity towards LC3, processing during apoptosis activates it [Betin 2009, PMID 19549685]
Downstream: CASP3 inhibits (-) the regulation of IkB by IKK by proteolytic processing, acting on IKBKB [Barkett 1997, PMID 9367996]
Downstream: CASP3 inhibits (-) NFkB by proteolytic processing, acting on RELA [Ravi 1998, PMID 9500443]
Downstream: CASP3 inhibits (-) EIF4B by proteolytic processing [Bushell 2001, PMID 11274152]
Downstream: CASP3 inhibits (-) CTNNB1 by proteolytic processing [Brancolini 1997, PMID 9348292]
Downstream: CASP3 inhibits (-) EIF2A by proteolytic processing [Marissen 2000, PMID 10734073]
Downstream: CASP3 inhibits (-) GORASP1 by proteolytic processing [Lane 2002, PMID 11815631]
Downstream: CASP3 activates (+) ROCK1 by proteolytic processing [Sebbagh 2001, PMID 11283607]
Downstream: CASP3 activates (+) CASP7 by proteolytic processing [Guerrero 2008, PMID 17899380]
Downstream: CASP3 inhibits (-) DFFA by proteolytic processing [Liu 1997, PMID 9108473] [Enari 1998, PMID 9422506]
Downstream: CASP3 inhibits (-) BIRC6 by proteolytic processing [Bartke 2004, PMID 15200957] [Qiu 2005, PMID 15507451]
Downstream: CASP3 regulates (effect not stated) DFFB by indirect. Extracted automatically from Kegg XML filespath:hsa04210
Downstream: CASP3 activates (+) CASP6 by proteolytic processing [Guerrero 2008, PMID 17899380]
Downstream: CASP3 inhibits (-) AKT1 by proteolytic processing [Bachelder 1999, PMID 10579725]
Downstream: CASP3 inhibits (-) AR by proteolytic processing [Wellington 1998, PMID 9535906]
Downstream: CASP3 inhibits (-) GSN by proteolytic processing [Geng 1998, PMID 9930654] [Kothakota 1997, PMID 9323209]
Downstream: CASP3 activates (+) TP63 by proteolytic processing [Sayan 2007, PMID 17581882]
Downstream: CASP3 activates (+) TP73 by proteolytic processing [Sayan 2008, PMID 18362891]
Downstream: CASP3 inhibits (-) PSIP1 by proteolytic processing [Brown-Bryan 2008, PMID 18708362]
Downstream: CASP3 inhibits (-) PARP1 by proteolytic processing [Tewari 1995, PMID 7774019]
Downstream: CASP3 activates (+) CASP9 by proteolytic processing [Srinivasula 1996, PMID 8900201]
Downstream: CASP3 inhibits (-) XIAP by protein degradation [Jin 2005, PMID 15725726]
Interacts with: NDUFS1 (IP) [PMID 16189514]; APAF1 [PMID 11550094]; TRAF1 (IP) [PMID 16713569]; BMX (IP) [PMID 16189514]; TGM2 (IP) [PMID 16189514]; GORASP1 (IP) [PMID 16189514]; NUCB2 [PMID 18154733]; NFE2L2 (IP) [PMID 16189514]; WNK3 (Y2H) [PMID 16501604, 17145710]; AKT2 [PMID 17544405]; BIRC5 (IP) [PMID 16189514]; CASP9 [PMID 11230124]; HCLS1 (IP) [PMID 16713569]; AKT1 [PMID 17544405]; ATXN3 (IP) [PMID 16713569]; XIAP (IP) [PMID 9525868, 16189514]; YWHAE (IP) [PMID 12657644, 16189514]; KRT18 (IP) [PMID 16189514]; KRT8 (IP) [PMID 16189514]; LMNB1 (IP) [PMID 16189514]; PSEN1 (IP) [PMID 16189514]; PPP3CA (IP) [PMID 16189514]; BIRC2 (IP) [PMID 11084335, 16189514]; KCNIP3 (IP) [PMID 16189514]; HSPD1 (IP) [PMID 16189514]
Interacts with: BIRC7 (Y2H) [PMID 11084335, 17145710]; AR (IP) [PMID 16713569]; CFLAR (IP) [PMID 16189514]; AKT3 [PMID 17544405]; DEDD (IP) [PMID 16189514]; NMT2 (IP) [PMID 16530191]; DFFA (IP) [PMID 16189514]; DCTN1 (IP) [PMID 16189514]